C1b-C1b:S2a+*-*+X:C1c-C1c
KEGG reaction class RC01047 (atom-type changes at the reaction centre, the different atoms and the matched atoms)

Substrate-product pairs
- 3-Chloro-L-alanine / S-Carboxymethyl-L-cysteine

Reactions
- 3-Chloro-L-alanine + Thioglycolate <=> S-Carboxymethyl-L-cysteine + Cl- (R04003)
